Relations of Homo sapiens MIR3124 in Comparative Toxicogenomics Database, through Pathway Commons

MIR3124 is affected by Lactic Acid [PMID 30851411].